A drug

[Properties]
- Formula: C35H46CIN3O10S
- Exact mass: 839.1949
- Mol weight: 839.74
- Type: Antibody-drug conjugate

[Efficacy]
- Antineoplastic, Antimitotic

[Pathways of the targets]
- Gap junction (hsa04540)

The drug described above: Cantuzumab mertansine (USAN)
KEGG drug D03364

[Classification]
- Target-based classification of drugs > Not elsewhere classified > Cellular process > Cytoskeleton > TUBB

[Comment]
- See Mertansine

[Cross-references]
- CAS: 400010-39-1
- PubChem: 17397513
- » Japanese version   » Back
